PdxQ regulon
Bordetella petrii DSM 12804, RegPrecise 3

Biological process: Pyridoxine/pyridoxal homeostasis
Effector: Pyridoxal-5-phosphate
Regulator family: GntR/MocR
Regulator locus tag: Bpet0243
Regulog: PdxQ - Alcaligenaceae
Regulator type: Transcription factor
Size: 1 genes in 1 operons
Method: comparative genomics reconstruction; positions are relative to the first gene's start codon

Regulated operons:
- pdxO2. Site: ATCTGGCCCAT-(13)-AACTGGTTCTT-(4)-TTGTGCCTGTT at -108 (score 13.7). Genes: pdxO2 (Bpet0244): Pyridoxamine 5'-phosphate oxidase-related, FMN-binding.
